Relations of Homo sapiens kynurenic acid in HumanCyc, through Pathway Commons
The pairs below are inferred automatically from reactions and complexes. Any citations are for those, not for the pair itself.

kynurenic acid is produced from 2-oxoglutarate(2-); L-kynurenine zwitterion.